# SLC43A transporter (TC 2.A.1.44)
Organism: Homo sapiens
Source: UniProt family, family

Members (3):
1. SLC43A1, SLC43A2, SLC43A3